CCL22: innate immunity interactions
Curated in InnateDB. Organism: Homo sapiens.

CCL22 interacts with CCL19 (physical association; CCL22 dna). coimmunoprecipitation, PMID 15714581
CCL22 interacts with CCR4 (physical association). biochemical, PMID 9430724; saturation binding, PMID 9430724
CCL22 interacts with RELA (physical association; CCL22 dna). chromatin immunoprecipitation assay, dendritic cell, PMID 12820969
CCL22 interacts with RELB (physical association; CCL22 dna). chromatin immunoprecipitation assays, dendritic cell, bone marrow, PMID 19122653; chromatin immunoprecipitation assay, dendritic cell, PMID 12820969
CCL22 interacts with VCAM1 (physical association). saturation binding, PMID 12193695
CCL22 interacts with VCAM1 (physical association; CCL22 dna). saturation binding, PMID 12193695
CCL22 physically interacts with RELA (physical interaction; CCL22 dna). chromatin immunoprecipitation assays, immature myeloid dendritic cell, peripheral blood mononuclear cell, PMID 12820969
CCL22 physically interacts with RELB (physical interaction; CCL22 dna). chromatin immunoprecipitation assays, immature myeloid dendritic cell, peripheral blood mononuclear cell, PMID 12820969
Cleavage reaction involving CCL22 and DPP4 (protein cleavage; DPP4 as enzyme, CCL22 as enzyme target). chromatography technology, PMID 9933589
Complex of 3 interactors (physical association; CCL22 dna). competition binding, PMID 15546958
NFKB1 interacts with CCL22 (physical association; CCL22 dna). chromatin immunoprecipitation assay, dendritic cell, PMID 12820969